Operon: ybeD-lipB
Species: Escherichia coli K-12 MG1655
Database: RegulonDB 14.5
Location: 661637-662642, reverse strand
Promoter sequences: the transcription start is the capital letter

Genes in order:
1. ybeD (b0631): DUF493 domain-containing protein YbeD
2. lipB (b0630): lipoyl(octanoyl) transferase

Transcription units:
- lipB. Weak evidence.
- ybeD. Weak evidence.
- ybeD, lipB, from promoter ybeDp (sigma70), start -64 from ybeD, sequence cactggtttggttaaaaattaaacacttgaaagtgtaatttccgtccccatatactaagcAtcagtaaaaaactcccgcct. Weak evidence, PMID 16818608.
- ybeD, lipB, from promoter ybeDp2 (sigma32), start -64 from ybeD, sequence cactggtttggttaaaaattaaacacttgaaagtgtaatttccgtccccatatactaagcAtcagtaaaaaactcccgcct. Weak evidence, PMID 16818608.
